One subsystem of iMM1415, a genome-scale metabolic model of Mus musculus: 6 reactions and 4 genes.

- 2 Hydrogen peroxide → 2 H2O + O2 in the mitochondria. Catalase (EC 1.11.1.21, 1.11.1.6), encoded by Cat.
- 2 H+ + 2 Superoxide anion → Hydrogen peroxide + O2 in the cytosol. Superoxide dismutase (EC 1.15.1.1), encoded by Sod1.
- 2 H+ + 2 Superoxide anion → Hydrogen peroxide + O2 in the extracellular space. Superoxide dismutase, extracellular (EC 1.15.1.1), encoded by Sod3.
- 2 H+ + 2 Superoxide anion → Hydrogen peroxide + O2 in the mitochondria. Superoxide dismutase (EC 1.15.1.1), encoded by Sod2.
- 2 H+ + 2 Superoxide anion → Hydrogen peroxide + O2 in the nucleus. Superoxide dismutase, nuclear (EC 1.15.1.1), encoded by Sod1.
- 2 H+ + 2 Superoxide anion → Hydrogen peroxide + O2 in the peroxisome/glyoxysome. Superoxide dismutase, peroxisome (EC 1.15.1.1), encoded by Sod1.

Genes: Cat, Sod1, Sod3, Sod2

Subsystem: ROS Detoxification